Pathway figure: Impact of sustained changes in cardiac O-GlcNAcylation
Paper: The multifaceted role of intracellular glycosylation in cytoprotection and heart disease. Priya Umapathi, et al. J Biol Chem. 2024 Jun;300(6). PMC11126959, F4
Possible Homo sapiens genes, matched automatically to the figure's text: XBP1, ATF4, RYR2, CPT1B, OGA, OGT, SP1, HDAC4, REST, MTOR

Caption: The impact of sustained changes in cardiac O-GlcNAcylation. Pressure overload, diabetes, and other heart derangements lead to elevated O-GlcNAcylation that is associated with maladaptation. Pathologic phenotypes can be recapitulated by genetic and pharmacological upregulation of O-GlcNAc (indicated in blue) and counteracted by blocking the HBP or reducing O-GlcNAcylation (indicated in gray). Changes in O-GlcNAc are associated with pathology via changes in transcription, reactive oxygen and nitrogen species, calcium handling, ER stress, signal transduction, and mitochondrial energetics and function. ER, endoplasmic reticulum; HBP, hexosamine biosynthetic pathway
